O-demethylpuromycin O-methyltransferase
KEGG ortholog K12635
Symbol: dmpM
EC: 2.1.1.38

## Reactions catalysed
  N-Acetyl-O-demethylpuromycin + S-Adenosyl-L-methionine <=> N-Acetylpuromycin + S-Adenosyl-L-homocysteine (R05676)

## Pathways
  Biosynthesis of various antibiotics (map00998)
  Metabolic pathways (map01100)
  Biosynthesis of secondary metabolites (map01110)

## Modules
  Puromycin biosynthesis, ATP => puromycin (M00889)

## Functional classification
  Enzymes > 2. Transferases > 2.1  Transferring one-carbon groups > 2.1.1  Methyltransferases > 2.1.1.38  O-demethylpuromycin O-methyltransferase

## Cross-references
  GO: 0030739

## References
  Lacalle RA et al. Molecular analysis of the dmpM gene encoding an O-demethyl puromycin O-methyltransferase from Streptomyces alboniger. Gene 109:55-61 (1991) PMID:1756982
